Possible Homo sapiens genes, matched automatically to the figure's text: NLRP1, NLRC4, AIM2, NLRP3, RHOA, PKN2, PKN1, DPP9, HMGB1, GSDMD, NEK7
Possible Mus musculus genes, matched automatically to the figure's text: Nlrc4, Aim2, Nlrp3, Rhoa, Pkn2, Pkn1, Dpp9, Hmgb1, Saa, Gsdmd, Nek7

Caption: Overview of different inflammasome complexes: (From left to right) Engagement of different TLR receptors leads to activation of IKKs, which in turn results in activation of NF‐κB signaling. Consequently, NF‐κB upregulates different pro‐inflammatory cytokines such as TNF, IL‐6, and pro‐IL‐1β. In addition, NF‐κB signaling upregulates NLRP3 expression (priming step). In the activation step of the NLRP3 inflammasome, diverse stimuli such as nigericin (ionophore), extracellular ATP, and medically relevant crystals (MSU, cholesterol) are sensed by NLRP3 and trigger its activation. Given the diversity of stimuli that activate NLRP3, K+ efflux has been proposed as a common mechanism for NLRP3 inflammasome activation, although K+ efflux‐independent pathways also exist. NEK7 protein is an essential mediator for NLRP3 activation that acts independently of its kinase activity. NLRP3 recruits the adapter protein ASC and the protease caspase‐1, which drives maturation of pro‐IL‐1β and pro‐IL‐18 into their respective active forms. At the same time, caspase‐1 cleaves GSDMD to release GSDMD‐N that forms GSDMD pores into the plasma membrane and drives pyroptosis, causing the release of various DAMPs such as IL‐1β, IL‐18, IL‐1α, and HMGB1. In the non‐canonical NLRP3 pathway, intracellular sensing of LPS activates caspase‐4/11 (human/mouse) that cleaves GSDMD, which induces pyroptosis, consequently activating the NLRP3 inflammasome and IL‐1β maturation through K+‐efflux. NLRP1 undergoes auto‐catalytic processing in its FIIND domain. Proteasomal degradation of its auto‐inhibitory N‐terminus is considered a primary requirement of NLRP1 inflammasome activation. In rodents, cleavage on the N‐terminal part of the NLRP1b protein by anthrax lethal toxin or IpaH7.8 allows the C‐terminal CARD domain to engage caspase‐1 for activation. In addition, mouse NLRP1b and human NLRP1 are activated by DPP8/DPP9 inhibitors. Activation of the NLRC4 inflammasome requires NAIPs that recognize T3SS inner rod proteins, needle proteins, or flagellin. In case of NLRP1b and NLRC4, caspase‐1 can directly be recruited independently of the adapter ASC. dsDNA of microbial or host origin in the cytosolic compartment activates AIM2, which requires ASC to activate caspase‐1. Clostridium difficile toxins (TcdA/B) inhibit RhoA GTPases activity, which inhibits PKN1/2‐dependent phosphorylation of Pyrin. Consequently, 14‐3‐3 disengages from Pyrin, allowing the assembly of the Pyrin inflammasome
Paper: Therapeutic modulation of inflammasome pathways. Dhruv Chauhan, et al. Immunol Rev. 2020 Sep;297(1):123-138. PMC7497261, F1
Pathway figure: Different inflammasome complexes: (From left to right) Engagement of different TLR receptors leads to activation of IKKs, which in turn results in activation of NF‐KB signaling
